Reaction: ATP + thiamine phosphate = ADP + 5-methyl-UDP
Not balanced or not checked.
Compounds:
- ATP (MNXM3; chebi:30616), C10H12N5O13P3, charge -4, SMILES NC1=NC=NC2=C1N=CN2[C@@H]1O[C@H](COP(=O)([O-])OP(=O)([O-])OP(=O)([O-])[O-])[C@@H](O)[C@H]1O
- thiamine phosphate (MNXM662; chebi:37575), C12H16N4O4PS, charge -1, SMILES CC1=NC(N)=C(C[N+]2=CSC(CCOP(=O)([O-])[O-])=C2C)C=N1
- ADP (MNXM40333; chebi:456216), C10H12N5O10P2, charge -3, SMILES NC1=NC=NC2=C1N=CN2[C@@H]1O[C@H](COP(=O)([O-])OP(=O)([O-])[O-])[C@@H](O)[C@H]1O
- 5-methyl-UDP (MNXM83408; chebi:61417), C10H13N2O12P2, charge -3, SMILES CC1=CN([C@@H]2O[C@H](COP(=O)([O-])OP(=O)([O-])[O-])[C@@H](O)[C@H]2O)C(=O)NC1=O

The same reaction in each source database:
- SABIO-RK: ATP + Thiamine monophosphate = ADP + TDP

Names: guanylate kinase
EC numbers: 2.7.4.8 (guanylate kinase)
Source identifiers: SABIO-RK 14622
MetaNetX MNXR172461
